[L-Lysyl-carrier protein]
KEGG compound C23047

## Reactions
* 2 (3R)-3-Isocyanobutanoyl-[acyl-carrier protein] + L-Lysyl-[L-lysyl-carrier protein] + 2 NADPH <=> (3R)-N-[(2S)-1-Hydroxy-6-[(3R)-3-isocyanobutanamido]hexan-2-yl]-3-isocyanobutanamide + [L-Lysyl-carrier protein] + 2 Acyl-carrier protein + 2 NADP+ (R13508, EC 2.3.1.329)
* ATP + L-Lysine + [L-Lysyl-carrier protein] <=> AMP + Diphosphate + L-Lysyl-[L-lysyl-carrier protein] (R13534, EC 6.2.1.77)
* (L-Lysyl)adenylate + [L-Lysyl-carrier protein] <=> AMP + L-Lysyl-[L-lysyl-carrier protein] (R13536, EC 6.2.1.77)
